A lipid-related gene of Macaca mulatta (LIPID MAPS Proteome Database).

Similarity: Belongs to the cytochrome P450 family.
KEGG pathways: Chemical carcinogenesis; Drug metabolism - cytochrome P450; Drug metabolism - other enzymes; Linoleic acid metabolism; Metabolic pathways; Metabolism of xenobiotics by cytochrome P450; Retinol metabolism; Steroid hormone biosynthesis
GO function: heme binding (IEA); iron ion binding (IEA); oxidoreductase activity, acting on paired donors, with incorporation or reduction of molecular oxygen, reduced flavin or flavoprotein as one donor, and incorporation of one atom of oxygen (IEA)
Domains: Cytochrome P450; Cytochrome P450, E-class, CYP3A; Cytochrome P450, E-class, group II; Cytochrome P450, conserved site

This is CYP3A4, cytochrome P450 3A64 (Macaca mulatta).